L-isoleucine + O2 + H2O = (S)-3-methyl-2-oxopentanoate + H2O2 + NH4(+)
Rhea reaction RHEA:61232

Participants:
- L-isoleucine [L-isoleucine zwitterion]: CHEBI:58045; formula C6H13NO2, charge 0; SMILES CC[C@H](C)[C@H]([NH3+])C(=O)[O-]
- O2 [dioxygen]: CHEBI:15379; formula O2, charge 0; SMILES O=O
- H2O [water]: CHEBI:15377; formula H2O, charge 0; SMILES O
- (S)-3-methyl-2-oxopentanoate [(S)-3-methyl-2-oxovalerate]: CHEBI:35146; formula C6H9O3, charge -1; SMILES CC[C@H](C)C(=O)C(=O)[O-]
- H2O2 [hydrogen peroxide]: CHEBI:16240; formula H2O2, charge 0; SMILES OO
- NH4(+) [ammonium]: CHEBI:28938; formula H4N, charge 1; SMILES [NH4+]
Reaction SMILES (left to right): CC[C@H](C)[C@H]([NH3+])C(=O)[O-].O=O.[H]O[H]>>CC[C@H](C)C(=O)C(=O)[O-].[H]OO[H].[H][N+]([H])([H])[H]
Status: approved, chemically balanced.
Gene Ontology function: GO:0001716 L-amino-acid oxidase activity
Cross-references: KEGG R02197
Specific form of: an L-alpha-amino acid + O2 + H2O = a 2-oxocarboxylate + H2O2 + NH4(+) (RHEA:13781)

Enzymes curated in Swiss-Prot (21 proteins, 18 organisms):
- Agkistrodon laticinctus (Broad-banded copperhead) (Agkistrodon contortrix laticinctus): L-amino-acid oxidase (P0CC16; experimental; PMID:10441379)
- Bothrops atrox (Barba amarilla) (Fer-de-lance): L-amino-acid oxidase (P0CC17; experimental; PMID:18804547)
- Bothrops jararaca (Jararaca) (Bothrops jajaraca): L-amino-acid oxidase (P0DI88; experimental; PMID:18346051, PMID:19101583)
- Bothrops jararacussu (Jararacussu): L-amino-acid oxidase BjussuLAAO-II (P0DV78; experimental; PMID:30534149); L-amino-acid oxidase BjussuLAAO-I (Q6TGQ9; experimental; PMID:22490662)
- Bothrops moojeni (Lance-headed viper) (Caissaca): L-amino-acid oxidase BmooLAAO-I (Q6TGQ8; experimental; PMID:17320169, PMID:30534149)
- Bothrops pauloensis (Neuwied's lancehead) (Bothrops neuwiedi pauloensis): L-amino-acid oxidase (B5AR80; experimental; PMID:19135502)
- Bothrops pirajai (Piraja's lancehead): L-amino-acid oxidase (P0C2D1; experimental; PMID:16809041)
- Bungarus fasciatus (Banded krait) (Pseudoboa fasciata): L-amino-acid oxidase (A8QL52; experimental; PMID:19393676)
- Calloselasma rhodostoma (Malayan pit viper) (Agkistrodon rhodostoma): L-amino-acid oxidase (P81382; experimental; PMID:8080286)
- Cerastes cerastes (Horned desert viper): L-amino acid oxidase (P0DQH9; experimental; PMID:30647580); L-amino acid oxidase (X2JCV5; experimental; PMID:25009089)
- Crotalus durissus terrificus (South American rattlesnake): L-amino acid oxidase bordonein-L (C0HJE7; experimental; PMID:31078582)
- Daboia russelii (Russel's viper) (Vipera russelii): L-amino-acid oxidase L2 (P0DI90; experimental; PMID:18384385); L-amino-acid oxidase L1 (P86535; experimental; PMID:18384385)
- Daboia siamensis (Eastern Russel's viper) (Daboia russelii siamensis): L-amino-acid oxidase (Q4F867; experimental; PMID:19523971)
- Hebeloma cylindrosporum: L-amino-acid oxidase 4 (S4S6Z0; physiological direction left-to-right; experimental; PMID:30631897, PMID:32852125, PMID:39152524)
- Lachesis muta (South American bushmaster): L-amino acid oxidase Lm29 (J7H670; experimental; PMID:22963728)
- Macrovipera lebetinus (Levantine viper) (Vipera lebetina): L-amino-acid oxidase (P81375; experimental; PMID:16828829)
- Ophiophagus hannah (King cobra) (Naja hannah): L-amino-acid oxidase (P81383; experimental; PMID:2044840)
- Vipera berus berus (Common viper): L-amino-acid oxidase (P0C2D7; experimental; PMID:16574513)

Literature: PMID:39152524, PMID:24738050, PMID:22490662
